# Ferroptosis
KEGG network variation map nt06525, Homo sapiens
Category: Pathway view; Cellular process

[Members]
Glutathione biosynthesis (N01589): Cys+Glu -- (GCLC+GCLM) >> GSS -> GSH -- GPX -> GSSG
Arachidonate/Adrenic acid metabolism (N01590): AA+CoA -- ACSL4 >> LPCAT3 >> ALOX15 -> PE-AA-O-OH
Fe-TF transport (N01587): Fe2+ -- CP -> Fe3+ -- (TF+TFR1) -> Fe3+(endosome) -- STEAP3 -> Fe2+ -- (DMT1,ZIP8/14) -> Fe2+
Fe2+ Ferroportin transport (N01591): (Fe2++PCBP2) -- Ferroportin -> Fe2+(extracellular)
Fe3+ Ferritin transport (N01588): ATG5/7 -> NCOA4 -- (Fe3++(FTH1+FTL))

[Cross-references]
PATH: hsa04216
